Peroxisomal fatty acid beta-oxidation in Homo sapiens (Human)

Class: Lipid metabolism

Member: ATP-binding cassette sub-family D member 3, gene ABCD3, UniProt P28288, EC 3.1.2.-, 7.6.2.-
  a long-chain fatty acyl-CoA + H2O => a long-chain fatty acid + CoA + H(+) [RHEA:67680] PMID:24333844, PMID:29397936, PMID:39223112, PMID:41428872
  a long-chain fatty acid(in) + ATP + H2O => a long-chain fatty acid(out) + ADP + phosphate + H(+) [RHEA:67684] PMID:24333844, PMID:29397936, PMID:39223112, PMID:41428872
  a very long-chain fatty acyl-CoA + H2O => a very long-chain fatty acid + CoA + H(+) [RHEA:67072] PMID:29397936
  a very long-chain fatty acid(in) + ATP + H2O => a very long-chain fatty acid(out) + ADP + phosphate + H(+) [RHEA:67080] PMID:29397936
  phytanoyl-CoA + H2O => 3,7,11,15-tetramethylhexadecanoate + CoA + H(+) [RHEA:40419] PMID:39223112, PMID:41428872
  3,7,11,15-tetramethylhexadecanoate(in) + ATP + H2O => 3,7,11,15-tetramethylhexadecanoate(out) + ADP + phosphate + H(+) [RHEA:86875] PMID:39223112, PMID:41428872
  pristanoyl-CoA + H2O => 2,6,10,14-tetramethylpentadecanoate + CoA + H(+) [RHEA:40415] PMID:24333844, PMID:29397936
  2,6,10,14-tetramethylpentadecanoate(in) + ATP + H2O => 2,6,10,14-tetramethylpentadecanoate(out) + ADP + phosphate + H(+) [RHEA:67688] PMID:24333844, PMID:29397936
  hexadecanedioyl-CoA + H2O => hexadecanedioate + CoA + H(+) [RHEA:67696] PMID:24333844, PMID:29397936
  hexadecanedioate(in) + ATP + H2O = hexadecanedioate(out) + ADP + phosphate + H(+) [RHEA:67692] PMID:24333844, PMID:29397936
  (5Z,8Z,11Z,14Z,17Z)-eicosapentaenoyl-CoA + H2O => (5Z,8Z,11Z,14Z,17Z)-eicosapentaenoate + CoA + H(+) [RHEA:67712] PMID:24333844, PMID:29397936
  (5Z,8Z,11Z,14Z,17Z)-eicosapentaenoate(in) + ATP + H2O => (5Z,8Z,11Z,14Z,17Z)-eicosapentaenoate(out) + ADP + phosphate + H(+) [RHEA:67708] PMID:24333844, PMID:29397936
  (4Z,7Z,10Z,13Z,16Z,19Z)-docosahexaenoyl-CoA + H2O => (4Z,7Z,10Z,13Z,16Z,19Z)-docosahexaenoate + CoA + H(+) [RHEA:67700] PMID:24333844, PMID:29397936
  (4Z,7Z,10Z,13Z,16Z,19Z)-docosahexaenoate(in) + ATP + H2O => (4Z,7Z,10Z,13Z,16Z,19Z)-docosahexaenoate(out) + ADP + phosphate + H(+) [RHEA:67704] PMID:24333844, PMID:29397936
  docosanoate + CoA + H(+) => docosanoyl-CoA + H2O [RHEA:40783] PMID:39223112
  docosanoate(in) + ATP + H2O => docosanoate(out) + ADP + phosphate + H(+) [RHEA:67092] PMID:39223112
  tetracosanoyl-CoA + H2O => tetracosanoate + CoA + H(+) [RHEA:40787] PMID:39223112
  tetracosanoate(in) + ATP + H2O => tetracosanoate(out) + ADP + phosphate + H(+) [RHEA:67088] PMID:39223112
  hexacosanoyl-CoA + H2O => hexacosanoate + CoA + H(+) [RHEA:40791] PMID:23671276, PMID:39223112
  hexacosanoate(in) + ATP + H2O => hexacosanoate(out) + ADP + phosphate + H(+) [RHEA:67084] PMID:23671276, PMID:39223112
  Regulation: Substrate binding induces the dimerization of NBD domains and stimulation of ATPase activity.
  Location: Peroxisome membrane; Multi-pass membrane protein
  Evidence for the pathway: curator inference (PMID:23671276, PMID:24333844)
Member: 3-ketoacyl-CoA thiolase, peroxisomal, gene ACAA1, UniProt P09110, EC 2.3.1.16, 2.3.1.155, 2.3.1.9
  a 3-oxoacyl-CoA + CoA => an acyl-CoA + acetyl-CoA [RHEA:21564] PMID:11734571, PMID:2882519
  acetoacetyl-CoA + CoA => 2 acetyl-CoA [RHEA:21036]
  a very-long-chain 3-oxoacyl-CoA + CoA => a very long-chain fatty acyl-CoA + acetyl-CoA [RHEA:78895] PMID:11734571
  3-oxo-triacontanoyl-CoA + CoA => octacosanoyl-CoA + acetyl-CoA [RHEA:85327] PMID:11734571
  3-oxooctacosanyol-CoA + CoA => hexacosanoyl-CoA + acetyl-CoA [RHEA:85331] PMID:11734571
  3-oxohexacosanoyl-CoA + CoA => tetracosanoyl-CoA + acetyl-CoA [RHEA:78639] PMID:11734571
  3-oxotetracosanoyl-CoA + CoA => docosanoyl-CoA + acetyl-CoA [RHEA:78567] PMID:11734571
  3-oxo-(17Z)-hexacosenoyl-CoA + CoA => (15Z)-tetracosenoyl-CoA + acetyl-CoA [RHEA:83127] PMID:11734571
  3-oxo-(15Z)-tetracosenoyl-CoA + CoA => (13Z)-docosenoyl-CoA + acetyl-CoA [RHEA:83083] PMID:11734571
  3-oxo-(6Z,9Z,12Z,15Z,18Z,21Z)-tetracosahexaenoyl-CoA + CoA => (4Z,7Z,10Z,13Z,16Z,19Z)-docosahexaenoyl-CoA + acetyl-CoA [RHEA:39131] PMID:11734571
  3-oxo-(6Z,9Z,12Z,15Z,18Z)-tetracosapentaenoyl-CoA + CoA => (4Z,7Z,10Z,13Z,16Z)-docosapentaenoyl-CoA + acetyl-CoA [RHEA:39147] PMID:11734571
  a long-chain 3-oxo-fatty acyl-CoA + CoA => a long-chain fatty acyl-CoA + acetyl-CoA [RHEA:78899] PMID:2882519
  3-oxodocosanoyl-CoA + CoA => eicosanoyl-CoA + acetyl-CoA [RHEA:78583] PMID:2882519
  3-oxoeicosanoyl-CoA + CoA => octadecanoyl-CoA + acetyl-CoA [RHEA:78599] PMID:2882519
  3-oxooctadecanoyl-CoA + CoA => hexadecanoyl-CoA + acetyl-CoA [RHEA:35279] PMID:2882519
  3-oxohexadecanoyl-CoA + CoA => tetradecanoyl-CoA + acetyl-CoA [RHEA:18161] PMID:2882519
  3-oxotetradecanoyl-CoA + CoA => dodecanoyl-CoA + acetyl-CoA [RHEA:31091]
  3-oxo-(13Z)-docosenoyl-CoA + CoA => (11Z)-eicosenoyl-CoA + acetyl-CoA [RHEA:83095] PMID:2882519
  3-oxo-(11Z)-eicosenoyl-CoA + CoA => (9Z)-octadecenoyl-CoA + acetyl-CoA [RHEA:83099] PMID:2882519
  3-oxo-(9Z-octadecenoyl)-CoA + CoA => (7Z)-hexadecenoyl-CoA + acetyl-CoA [RHEA:47400] PMID:2882519
  3-oxo-(7Z-hexadecenoyl)-CoA + CoA => (5Z)-tetradecenoyl-CoA + acetyl-CoA [RHEA:47444] PMID:2882519
  3-oxo-(5Z-tetradecenoyl)-CoA + CoA => (3Z)-dodecenoyl-CoA + acetyl-CoA [RHEA:47460] PMID:2882519
  3-oxo-(11Z)-docosenoyl-CoA + CoA => (9Z)-eicosenoyl-CoA + acetyl-CoA [RHEA:83331] PMID:2882519
  3-oxo-(9Z)-eicosenoyl-CoA + CoA => (7Z)-octadecenoyl-CoA + acetyl-CoA [RHEA:83367] PMID:2882519
  3-oxo-(7Z)-octadecenoyl-CoA + CoA => (5Z)-hexadecenoyl-CoA + acetyl-CoA [RHEA:83383] PMID:2882519
  3-oxo-(5Z)-hexadecenoyl-CoA + CoA => (3Z)-tetradecenoyl-CoA + acetyl-CoA [RHEA:83399] PMID:2882519
  (7Z,10Z,13Z,16Z)-3-oxodocosatetraenoyl-CoA + CoA => (5Z,8Z,11Z,14Z)-eicosatetraenoyl-CoA + acetyl-CoA [RHEA:84391] PMID:2882519
  3-oxo-(7Z,10Z,13Z,16Z,19Z)-docosapentaenoyl-CoA + CoA => (5Z,8Z,11Z,14Z,17Z)-eicosapentaenoyl-CoA + acetyl-CoA [RHEA:84311] PMID:2882519
  3-oxo-(8Z,11Z,14Z)-eicosatrienoyl-CoA + CoA => (6Z,9Z,12Z)-octadecatrienoyl-CoA + acetyl-CoA [RHEA:84903] PMID:2882519
  3-oxo-(8Z,11Z,14Z,17Z)-eicosatetraenoyl-CoA + CoA => (6Z,9Z,12Z,15Z)-octadecatetraenoyl-CoA + acetyl-CoA [RHEA:84835] PMID:2882519
  3-oxo-(6Z,9Z,12Z)-octadecatrienoyl-CoA + CoA => (4Z,7Z,10Z)-hexadecatrienoyl-CoA + acetyl-CoA [RHEA:84715] PMID:2882519
  3-oxo-(6Z,9Z,12Z,15Z)-octadecatetraenoyl-CoA + CoA => (4Z,7Z,10Z,13Z)-hexadecatetraenoyl-CoA + acetyl-CoA [RHEA:84839] PMID:2882519
  3-oxo-(7Z,10Z)-hexadecadienoyl-CoA + CoA => (5Z,8Z)-tetradecadienoyl-CoA + acetyl-CoA [RHEA:84451] PMID:2882519
  3-oxo-(7Z,10Z,13Z)-hexadecatrienoyl-CoA + CoA => (5Z,8Z,11Z)-tetradecatrienoyl-CoA + acetyl-CoA [RHEA:84699] PMID:2882519
  3-oxo-(8Z,11Z)-tetradecadienoyl-CoA + CoA => (6Z,9Z)-dodecadienoyl-CoA + acetyl-CoA [RHEA:84703] PMID:2882519
  a medium-chain 3-oxoacyl-CoA + CoA => a medium-chain fatty acyl-CoA + acetyl-CoA [RHEA:78903]
  3-oxododecanoyl-CoA + CoA => decanoyl-CoA + acetyl-CoA [RHEA:31183]
  3-oxodecanoyl-CoA + CoA => octanoyl-CoA + acetyl-CoA [RHEA:31087]
  3-oxooctanoyl-CoA + CoA => hexanoyl-CoA + acetyl-CoA [RHEA:31203]
  3-oxohexadecanedioyl-CoA + CoA => tetradecanedioyl-CoA + acetyl-CoA [RHEA:40343]
  Location: Peroxisome
  Function: Responsible for the thiolytic cleavage of straight chain 3-keto fatty acyl-CoAs (3-oxoacyl-CoAs) (PubMed:11734571, PubMed:2882519). Plays an important role in fatty acid peroxisomal beta-oxidation (PubMed:11734571, PubMed:2882519). Catalyzes the cleavage of medium, long, and very long straight chain 3-oxoacyl-CoAs (PubMed:11734571, PubMed:2882519). May play a role in peroxisomal beta-oxidation step in polyunsaturated fatty acids (PUFAs) biosynthesis. Possibly regulates systemic levels of docosahexaenoic acid (DHA, C22:6n-3) through a process involving endoplasmic reticulum desaturation and elongation of alpha-linolenic acid (ALA, C18:3n-3) to form tetracosahexaenoic acid (THA, C24:6n-3), which is then beta-oxidized to DHA in peroxisomes.
  Evidence for the pathway: curator inference (PMID:11734571, PMID:2882519)
Member: Peroxisomal acyl-coenzyme A oxidase 1, gene ACOX1, UniProt Q15067, EC 1.3.3.6
  a 2,3-saturated acyl-CoA + O2 => a (2E)-enoyl-CoA + H2O2 [RHEA:38959] PMID:17603022, PMID:20195242, PMID:7876265
  a 2,3-saturated acyl-CoA + O2 => a (2E)-enoyl-CoA + H2O2 [RHEA:38959] PMID:17603022, PMID:20195242
  a very-long-chain 2,3-saturated fatty acyl-CoA + O2 => a very-long-chain (2E)-enoyl-CoA + H2O2 [RHEA:78847] PMID:17458872, PMID:11734571, PMID:33234382
  triacontanoyl-CoA + O2 => (2E)-triacontenoyl-CoA + H2O2 [RHEA:85319] PMID:11734571, PMID:17458872, PMID:33234382
  octacosanoyl-CoA + O2 => (2E)-octacosenoyl-CoA + H2O2 [RHEA:85323] PMID:11734571, PMID:17458872, PMID:33234382
  hexacosanoyl-CoA + O2 => (2E)-hexacosenoyl-CoA + H2O2 [RHEA:78631] PMID:17458872
  tetracosanoyl-CoA + O2 => (2E)-tetracosenoyl-CoA + H2O2 [RHEA:40319] PMID:17458872, PMID:33234382
  (17Z)-hexacosenoyl-CoA + O2 => (2E,17Z)-hexacosadienoyl-CoA + H2O2 [RHEA:83115] PMID:17458872
  (15Z)-tetracosenoyl-CoA + O2 => (2E,15Z)-tetracosadienoyl-CoA + H2O2 [RHEA:83047] PMID:11734571, PMID:17458872, PMID:33234382
  (6Z,9Z,12Z,15Z,18Z)-tetracosapentaenoyl-CoA + O2 => (2E,6Z,9Z,12Z,15Z,18Z)-tetracosahexaenoyl-CoA + H2O2 [RHEA:39135] PMID:11734571, PMID:17458872, PMID:33234382
  (6Z,9Z,12Z,15Z,18Z,21Z)-tetracosahexaenoyl-CoA + O2 => (2E,6Z,9Z,12Z,15Z,18Z,21Z)-tetracosaheptaenoyl-CoA + H2O2 [RHEA:39119] PMID:11734571
  a long-chain 2,3-saturated fatty acyl-CoA + O2 => a long-chain (2E)-enoyl-CoA + H2O2 [RHEA:78851] PMID:17458872, PMID:17603022, PMID:20195242, PMID:7876265
  a long-chain 2,3-saturated fatty acyl-CoA + O2 => a long-chain (2E)-enoyl-CoA + H2O2 [RHEA:78851] PMID:17458872, PMID:17603022, PMID:20195242
  docosanoyl-CoA + O2 => (2E)-docosenoyl-CoA + H2O2 [RHEA:78571] PMID:17458872
  eicosanoyl-CoA + O2 => (2E)-eicosenoyl-CoA + H2O2 [RHEA:78587] PMID:17458872
  octadecanoyl-CoA + O2 => (2E)-octadecenoyl-CoA + H2O2 [RHEA:38971] PMID:17458872
  hexadecanoyl-CoA + O2 => (2E)-hexadecenoyl-CoA + H2O2 [RHEA:40167] PMID:17458872, PMID:17603022, PMID:20195242, PMID:7876265
  hexadecanoyl-CoA + O2 => (2E)-hexadecenoyl-CoA + H2O2 [RHEA:40167] PMID:17458872, PMID:17603022, PMID:20195242
  tetradecanoyl-CoA + O2 => (2E)-tetradecenoyl-CoA + H2O2 [RHEA:40183] PMID:17458872, PMID:17603022
  tetradecanoyl-CoA + O2 => (2E)-tetradecenoyl-CoA + H2O2 [RHEA:40183] PMID:17458872, PMID:17603022
  (13Z)-docosenoyl-CoA + O2 => (2E,13Z)-docosadienoyl-CoA + H2O2 [RHEA:83059] PMID:17458872
  (11Z)-eicosenoyl-CoA + O2 => (2E,11Z)-eicosadienoyl-CoA + H2O2 [RHEA:86155] PMID:17458872
  (9Z)-octadecenoyl-CoA + O2 => (2E,9Z)-octadecadienoyl-CoA + H2O2 [RHEA:86167] PMID:17458872
  (7Z)-hexadecenoyl-CoA + O2 => (2E,7Z)-hexadecadienoyl-CoA + H2O2 [RHEA:86487] PMID:17458872, PMID:17603022, PMID:20195242
  (7Z)-hexadecenoyl-CoA + O2 => (2E,7Z)-hexadecadienoyl-CoA + H2O2 [RHEA:86487] PMID:17458872, PMID:17603022, PMID:20195242
  (5Z)-tetradecenoyl-CoA + O2 => (2E,5Z)-tetradecadienoyl-CoA + H2O2 [RHEA:86591] PMID:17458872, PMID:17603022
  (5Z)-tetradecenoyl-CoA + O2 => (2E,5Z)-tetradecadienoyl-CoA + H2O2 [RHEA:86591] PMID:17458872, PMID:17603022
  (11Z)-docosenoyl-CoA(4-) + O2 => (2E,11Z)-docosadienoyl-CoA + H2O2 [RHEA:86107] PMID:17458872
  (9Z)-eicosenoyl-CoA + O2 => (2E,9Z)-eicosadienoyl-CoA + H2O2 [RHEA:87099] PMID:17458872
  (7Z)-octadecenoyl-CoA + O2 => (2E,7Z)-octadecadienoyl-CoA + H2O2 [RHEA:87103] PMID:17458872
  (5Z)-hexadecenoyl-CoA + O2 => (2E,5Z)-hexadecadienoyl-CoA + H2O2 [RHEA:87107] PMID:17458872
  (4Z,7Z,10Z,13Z,16Z)-docosapentaenoyl-CoA + O2 => (2E,4Z,7Z,10Z,13Z,16Z)-docosahexaenoyl-CoA + H2O2 [RHEA:84735] PMID:17458872
  (4Z,7Z,10Z,13Z,16Z,19Z)-docosahexaenoyl-CoA + O2 => (2E,4Z,7Z,10Z,13Z,16Z,19Z)-docosaheptaenoyl-CoA + H2O2 [RHEA:84211] PMID:17458872
  (5Z,8Z,11Z,14Z)-eicosatetraenoyl-CoA + O2 => (2E,5Z,8Z,11Z,14Z)-eicosatetraenoyl-CoA + H2O2 [RHEA:84859] PMID:17458872, PMID:17603022
  (5Z,8Z,11Z,14Z,17Z)-eicosapentaenoyl-CoA + O2 => (2E,5Z,8Z,11Z,14Z,17Z)-eicosahexaenoyl-CoA + H2O2 [RHEA:69643] PMID:17603022
  (5Z,8Z,11Z,14Z,17Z)-eicosapentaenoyl-CoA + O2 => (2E,5Z,8Z,11Z,14Z,17Z)-eicosahexaenoyl-CoA + H2O2 [RHEA:69643] PMID:17603022
  (6Z,9Z,12Z)-octadecatrienoyl-CoA + O2 => (2E,6Z,9Z,12Z)-octadecatetraenoyl-CoA + H2O2 [RHEA:84907] PMID:17458872
  (6Z,9Z,12Z,15Z)-octadecatetraenoyl-CoA + O2 => (2E,6Z,9Z,12Z,15Z)-octadecapentaenoyl-CoA + H2O2 [RHEA:84723] PMID:17458872
  (4Z,7Z,10Z)-hexadecatrienoyl-CoA + O2 => (2E,4Z,7Z,10Z)-hexadecatetraenoyl-CoA + H2O2 [RHEA:84911] PMID:17458872
  (4Z,7Z,10Z)-hexadecatrienoyl-CoA + O2 => (2E,4Z,7Z,10Z)-hexadecatetraenoyl-CoA + H2O2 [RHEA:84911] PMID:17458872
  (4Z,7Z,10Z,13Z)-hexadecatetraenoyl-CoA + O2 => (2E,4Z,7Z,10Z,13Z)-hexadecapentaenoyl-CoA + H2O2 [RHEA:84727] PMID:17458872
  (4Z,7Z,10Z,13Z)-hexadecatetraenoyl-CoA + O2 => (2E,4Z,7Z,10Z,13Z)-hexadecapentaenoyl-CoA + H2O2 [RHEA:84727] PMID:17458872
  (5Z,8Z,11Z)-tetradecatrienoyl-CoA + O2 => (2E,5Z,8Z,11Z)-tetradecatetraenoyl-CoA + H2O2 [RHEA:84731] PMID:17458872, PMID:17603022
  (5Z,8Z,11Z)-tetradecatrienoyl-CoA + O2 => (2E,5Z,8Z,11Z)-tetradecatetraenoyl-CoA + H2O2 [RHEA:84731] PMID:17458872, PMID:17603022
  a medium-chain 2,3-saturated fatty acyl-CoA + O2 => a medium-chain (2E)-enoyl-CoA + H2O2 [RHEA:78855] PMID:17458872, PMID:17603022
  a medium-chain 2,3-saturated fatty acyl-CoA + O2 => a medium-chain (2E)-enoyl-CoA + H2O2 [RHEA:78855] PMID:17458872, PMID:17603022
  dodecanoyl-CoA + O2 => (2E)-dodecenoyl-CoA + H2O2 [RHEA:40171] PMID:17458872, PMID:17603022
  dodecanoyl-CoA + O2 => (2E)-dodecenoyl-CoA + H2O2 [RHEA:40171] PMID:17458872, PMID:17603022
  decanoyl-CoA + O2 => (2E)-decenoyl-CoA + H2O2 [RHEA:40179] PMID:17458872, PMID:17603022
  decanoyl-CoA + O2 => (2E)-decenoyl-CoA + H2O2 [RHEA:40179] PMID:17603022
  octanoyl-CoA + O2 => (2E)-octenoyl-CoA + H2O2 [RHEA:40175] PMID:17458872, PMID:17603022
  octanoyl-CoA + O2 => (2E)-octenoyl-CoA + H2O2 [RHEA:40175] PMID:17603022
  hexanoyl-CoA + O2 => (2E)-hexenoyl-CoA + H2O2 [RHEA:40311] PMID:17458872
  hexadecanedioyl-CoA + O2 => (2E)-hexadecenedioyl-CoA + H2O2 [RHEA:40275] PMID:17603022
  hexadecanedioyl-CoA + O2 => (2E)-hexadecenedioyl-CoA + H2O2 [RHEA:40275] PMID:17603022
  glutaryl-CoA + O2 => (2E)-glutaconyl-CoA + H2O2 [RHEA:40315]
  Cofactors: FAD
  Location: Peroxisome
  Function: Involved in the initial and rate-limiting step of peroxisomal beta-oxidation of straight-chain saturated and unsaturated very-long-chain fatty acids (VLCFAs) (PubMed:15060085, PubMed:17458872, PubMed:17603022, PubMed:32169171, PubMed:33234382, PubMed:7876265). Catalyzes the desaturation of fatty acyl-CoAs that have a saturated bond between C2 and C3 (2,3-saturated acyl-CoA) to 2-trans-enoyl-CoAs ((2E)-enoyl-CoAs), and donates electrons directly to molecular oxygen (O(2)), thereby producing hydrogen peroxide (H(2)O(2)) (PubMed:17458872, PubMed:17603022, PubMed:7876265). May play a role in peroxisomal beta-oxidation step in polyunsaturated fatty acids (PUFAs) biosynthesis. Possibly regulates systemic levels of docosahexaenoic acid (DHA, C22:6n-3) through a process involving endoplasmic reticulum desaturation and elongation of alpha-linolenic acid (ALA, C18:3n-3) to form tetracosahexaenoic acid (THA, C24:6n-3), which is then beta-oxidized to DHA in peroxisomes (Probable). Involved in VLCFA-dependent hepatic-to-adipose tissue inter-organ signaling in response to diet. Through hepatic beta-oxidation of THA, may regulate THA systemic levels and THA-dependent activation of FFAR4 signaling in adipocytes, limiting adipose tissue thermogenesis (By similarity).
  Function: [Isoform 1]: Shows highest activity against medium-chain fatty acyl-CoAs. Shows optimum activity with a chain length of 10 carbons (decanoyl-CoA) in vitro.
  Function: [Isoform 2]: Is active against a much broader range of substrates and shows activity towards long-chain and very-long-chain fatty acyl-CoAs.
  Evidence for the pathway: curator inference (PMID:17458872, PMID:17603022)
Member: Peroxisomal acyl-coenzyme A oxidase 2, gene ACOX2, UniProt Q99424, EC 1.3.3.6
  a 2,3-saturated acyl-CoA + O2 => a (2E)-enoyl-CoA + H2O2 [RHEA:38959] PMID:29287774
  isopentadecanoyl-CoA + O2 => (2E)-13-methyltetradecenoyl-CoA + H2O2 [RHEA:86699]
  isoheptadecanoyl-coA + O2 => (2E)-15-methylhexadecenoyl-CoA + H2O2 [RHEA:86619]
  (2S)-pristanoyl-CoA + O2 => (2E)-pristenoyl-CoA + H2O2 [RHEA:40459] PMID:29287774
  (25S)-3alpha,7alpha,12alpha-trihydroxy-5beta-cholestan-26-oyl-CoA + O2 => (24E)-3alpha,7alpha,12alpha-trihydroxy-5beta-cholest-24-en-26-oyl-CoA + H2O2 [RHEA:46728] PMID:27884763, PMID:29287774
  decanoyl-CoA + O2 => (2E)-decenoyl-CoA + H2O2 [RHEA:40179] PMID:29287774
  hexadecanoyl-CoA + O2 => (2E)-hexadecenoyl-CoA + H2O2 [RHEA:40167] PMID:29287774
  Cofactors: FAD
  Location: Peroxisome
  Function: Involved in peroxisomal beta-oxidation of branched-chain fatty acids (BCFAs) and bile acids intermediates. Catalyzes the initial and rate-limiting dehydrogenation step that removes two hydrogen molecules and introduces a trans double bond between the alpha and beta carbons of the acyl CoA molecules while generating hydrogen peroxide as a by-product. Oxidizes its substrates in a stereospecific way and can only desaturate isomers carrying (2S)-methyl groups (By similarity) (PubMed:29287774). In brown adipose tissue peroxisomes, mediates beta-oxidation of monomethyl branched-chain fatty acids with iso configuration (mmBCFAs) as part of a substrate synthesis and oxidation cycle fueled by FASN-dependent de novo mmBCFA synthesis. The mmBCFA catabolism is coupled to AMPK activation and mitochondrial ATP production as a thermogenic adaptation mechanism to maintain the body temperature in cold environment (By similarity). Metabolizes multi-methyl-branched fatty acyl-CoA esters such as (2S)-pristanoyl-CoA, displaying redundancy with ACOX3 (PubMed:29287774). In the liver, mediates side-chain beta-oxidation of C27 bile acyl-CoA intermediates carrying a (25S)-methyl group to yield 24,25-trans unsaturated derivatives as part of peroxisomal bile acid synthesis pathway (PubMed:27884763, PubMed:29287774). Can oxidize straight-chain fatty acyl CoAs such as C10-CoA and C16-CoA with low efficiency (PubMed:29287774).
  Evidence for the pathway: experimental (PMID:29287774)
Member: Peroxisomal acyl-coenzyme A oxidase 3, gene ACOX3, UniProt O15254, EC 1.3.3.6
  a 2,3-saturated acyl-CoA + O2 => a (2E)-enoyl-CoA + H2O2 [RHEA:38959] PMID:29287774
  (2S)-pristanoyl-CoA + O2 => (2E)-pristenoyl-CoA + H2O2 [RHEA:40459] PMID:29287774
  decanoyl-CoA + O2 => (2E)-decenoyl-CoA + H2O2 [RHEA:40179] PMID:29287774
  hexadecanoyl-CoA + O2 => (2E)-hexadecenoyl-CoA + H2O2 [RHEA:40167] PMID:29287774
  tetracosanoyl-CoA + O2 => (2E)-tetracosenoyl-CoA + H2O2 [RHEA:40319]
  hexadecanedioyl-CoA + O2 => (2E)-hexadecenedioyl-CoA + H2O2 [RHEA:40275]
  Cofactors: FAD
  Location: Peroxisome
  Evidence for the pathway: curator inference (PMID:29287774)
